Uspl1 (MGI:MGI:2442342)
GO-CAM causal activity model. Organism: Mus musculus.

Annotated activities:
- Uspl1 acts causally upstream of or within blastocyst formation [mutant phenotype: PMID 27869233]